Relations of Homo sapiens CNDP2 in HumanCyc, through Pathway Commons
These relations were computed from reaction records, so a cited paper may support only one of the underlying steps.

CNDP2 catalyses a step that follows the step catalysed by CHAC1 [PMID 12473676, 19109178, 19346245, 25931127, 27913623]; CHAC2 [PMID 12473676, 19109178, 19346245, 25931127, 27913623]; GGT3P [PMID 9080, 19463, 2573352, 8813074, 12473676, 17924658 and 4 more].
CNDP2 catalyses a step that precedes the step catalysed by ALAS1 [PMID 2095458, 19346245]; ALAS2 [PMID 2095458, 19346245]; BAAT [PMID 964683, 4074331, 4919261, 6993048, 11980911, 12473676 and 2 more]; CARS1 [PMID 11347887, 12473676, 19346245]; CARS2 [PMID 19346245]; CBS [PMID 19346245, 19531479]; CDO1 [PMID 12473676, 17135237, 19346245]; CISD1 [PMID 19346245, 36194135]; CTH [PMID 10212249, 12473676, 19261609, 19346245, 23600844]; GARS1 [PMID 12473676, 12690580, 19346245]; GART [PMID 2147474, 2183217, 11381136, 12473676, 18388293, 19346245]; GATM [PMID 964683, 3800397, 4074331, 4919261, 6993048, 8547310 and 3 more]; GCAT [PMID 19346245]; GLYAT [PMID 19346245]; GLYATL1 [PMID 19346245]; GLYATL2 [PMID 19346245]; GNMT [PMID 964683, 4074331, 4919261, 6993048, 10843803, 11810299 and 4 more]; GOT1 [PMID 7113743, 19346245]; MOCOS [PMID 11302742, 12473676, 19346245]; NFS1 [PMID 12473676, 18650437, 19346245]; PPCS [PMID 11923312, 12473676, 12906824, 19346245]; SHMT1 [PMID 964683, 4074331, 4919261, 6993048, 8505317, 8611185 and 4 more]; SHMT2 [PMID 8999870, 19346245]; SLC32A1 [PMID 964683, 4074331, 4919261, 6993048, 12473676, 12750892 and 3 more].